Caption: Neddylation inhibitor MLN4924 suppressed the conjugation of Nedd8 to Cullins and reduced SCF mediated polyubiquitination of Deptor for proteasomal degradation. The accumulation of Deptor inactivated mTOR signaling pathway, resulting in dendritic cell biological functions suppression.
Paper: Inhibition of neddylation regulates dendritic cell functions via Deptor accumulation driven mTOR inactivation. Mengmeng Cheng, et al. Oncotarget. 2016 Jun 14;7(24):35643-35654. PMC5094951, F8
Pathway figure: Inhibition of neddylation regulates dendritic cell functions via Deptor accumulation driven mTOR inactivation
